BUD16 (SGD:S000000755)
GO-CAM causal activity model. Organism: Saccharomyces cerevisiae S288C.

Annotated activities:
- BUD16 acts in pyridoxal 5'-phosphate biosynthetic process [PMID 17696614]
- BUD16 has pyridoxal kinase activity [PMID 9099727]